MNXR152519: RXN-4733.c

Reaction: UDP + H(+) + cis-zeatin-7-N-glucoside = UDP-alpha-D-glucose + cis-zeatin
Mass and charge balanced.
Compounds:
- UDP (MNXM1102128; chebi:58223), C9H11N2O12P2, charge -3, SMILES O=C1C=CN([C@@H]2O[C@H](COP(=O)([O-])OP(=O)([O-])[O-])[C@@H](O)[C@H]2O)C(=O)N1
- H(+) (MNXM1; mnx:PROTON), H, charge 1, SMILES [H+]
- cis-zeatin-7-N-glucoside (MNXM731301; metacycM:CPD-4618), C16H23N5O6, charge 0, SMILES C/C(=C\CNC1=NC=NC2=C1N([C@H]1O[C@H](CO)[C@@H](O)[C@H](O)[C@H]1O)C=N2)CO
- UDP-alpha-D-glucose (MNXM1364019; chebi:58885), C15H22N2O17P2, charge -2, SMILES O=C1C=CN([C@@H]2O[C@H](COP(=O)([O-])OP(=O)([O-])O[C@H]3O[C@H](CO)[C@@H](O)[C@H](O)[C@H]3O)[C@@H](O)[C@H]2O)C(=O)N1
- cis-zeatin (MNXM733190; chebi:46570), C10H13N5O, charge 0, SMILES C/C(=C/CNC1=NC=NC2=C1N=CN2)CO
EC numbers: 2.4.1; 2.4.1.-

The same reaction in each source database:
- MetaCyc RXN-4733: UDP-alpha-D-glucose + cis-zeatin => H+ + cis-zeatin-7-N-glucoside + UDP
- ModelSEED rxn23998 (RXN-4733.c): cis-Zeatin + UDP-GLUCOSE = UDP + cis-zeatin-7-N-glucoside
- ModelSEED rxn23999 (RXN-4733.c.metaexp.CPD-12575): UDP-glucose + cis-Zeatin = UDP + cis-zeatin-7-N-glucoside
